MNXR199290: reaction in the MetaNetX namespace

Reaction: Diaboline (MNXM1556252) = caracurine VII (MNXM746644)
Not balanced or not checked.
Compounds:
- Diaboline (MNXM1556252; keggC:C22926), C21H24N2O3, charge 0, SMILES CC(=O)N1C2=CC=CC=C2[C@@]23CCN4CC5=CCO[C@@H](O)[C@@H]([C@H]12)[C@H]5C[C@H]43
- caracurine VII (MNXM746644; chebi:141968), C19H22N2O2, charge 0, SMILES O[C@@H]1OCC=C2CN3CC[C@]45C6=CC=CC=C6N[C@H]4[C@H]1[C@H]2C[C@H]35

The same reaction in each source database:
- KEGG R13335: Wieland-Gumlich aldehyde <=> Diaboline
